Smad7: innate immunity interactions
Curated in InnateDB. Organism: Mus musculus.

ITCH interacts with Smad7 (physical association). two hybrid, PMID 15946939; anti tag coimmunoprecipitation, kidney cell line, PMID 15946939
NEDD4L interacts with Smad7 (physical association). two hybrid, PMID 15496141
Peli1 interacts with Smad7 (physical association). coimmunoprecipitation, macrophage, peritoneal macrophage, PMID 20171181
Smad7 interacts with Smad6 (physical association). coimmunoprecipitation, epithelial cell, rectal cancer cell line, PMID 20171181
TGFB1 interacts with Smad7 (physical association). anti tag coimmunoprecipitation, kidney cell line, PMID 15946939
WWP1 interacts with Smad7 (physical association). anti tag coimmunoprecipitation, kidney cell line, PMID 15946939; two hybrid, PMID 15359284